# Butenafine hydrochloride (JP19/USAN)
KEGG drug D01093
Also called: Mentax (TN); Volley (TN)

## Properties
Formula: C23H27N. HCl
Exact mass: 353.1910
Mol weight: 353.93

## Efficacy
Antifungal, Ergosterol biosynthesis inhibitor

## Diseases
Tinea (pityriasis) versicolor

## Targets
squalene epoxidase

## Pathways of the targets
Steroid biosynthesis (ko00100)

## Classification
Anatomical Therapeutic Chemical (ATC) classification > D DERMATOLOGICALS > D01 ANTIFUNGALS FOR DERMATOLOGICAL USE > D01A ANTIFUNGALS FOR TOPICAL USE > D01AE Other antifungals for topical use > D01AE23 Butenafine
USP drug classification > Dermatological Agents > Topical Anti-infectives > Antifungals, Dermatological > Butenafine
Therapeutic category of drugs in Japan > 2  Agents affecting individual organs > 26  Epidermides > 265  Antiparasitic dermatosis agents > 2659  Others
Classification of Japanese OTC drugs > Agents for integumentary system > 58 Ringworm drugs
Risk category of Japanese OTC drugs > Designated second-class OTC drugs > Inorganic and organic chemicals > Butenafine
Risk category of Japanese OTC drugs > Second-class OTC drugs > Inorganic and organic chemicals > Butenafine
Antimicrobials > Antifungals > Ergosterol biosynthesis inhibitor > Other ergosterol biosynthesis inhibitor
Drugs listed in the Japanese Pharmacopoeia > Chemicals
Rx-to-OTC switch list in the USA [br08315.html]
Rx-to-OTC switch list in Japan [br08314.html]

## Comment
Benzylamine derivative
Same as: C12490
Therapeutic category: 2659
ATC code: D01AE23
Chemical structure group: DG00378
Product (DG00378): D01093<JP>

## Cross-references
CAS: 101827-46-7
PubChem: 7848156
ChEBI: 31325
LigandBox: D01093
J-GLOBAL: J277.857B
